Inositol
Homo sapiens, Comparative Toxicogenomics Database, MeSH D007294

Interactions in context:
- Inositol inhibits the reaction [Cisplatin results in increased expression of BAX protein] (PMID 37863467)
- Inositol inhibits the reaction [Cisplatin results in decreased expression of BCL2 protein] (PMID 37863467)
- Inositol inhibits the reaction [Cisplatin results in increased activity of CASP3 protein] (PMID 37863467)
- [CSF3 protein co-treated with Paclitaxel] results in decreased abundance of Inositol (PMID 9018096)
- DEK protein results in increased chemical synthesis of and results in decreased secretion of Inositol (PMID 28558019)
- Inositol inhibits the reaction [Cisplatin results in increased expression of LCN2 protein] (PMID 37863467)

Effects on cell and tissue processes:
- [[Melatonin co-treated with ortho-topolin riboside] affects alcohol metabolic process] which results in decreased abundance of Inositol, in A549 Cells (PMID 38325522)
- [[Melatonin co-treated with ortho-topolin riboside] affects alcohol metabolic process] which results in decreased abundance of Inositol, in Lung, Cell Line, Tumor (PMID 38325522)
- [ortho-topolin riboside affects alcohol metabolic process] which results in decreased abundance of Inositol, in A549 Cells (PMID 38325522)
- [ortho-topolin riboside affects alcohol metabolic process] which results in decreased abundance of Inositol, in Lung, Cell Line, Tumor (PMID 38325522)
- [sodium arsenite affects alcohol metabolic process] which results in decreased abundance of Inositol, in Hep G2 Cells (PMID 38734222)
- Inositol inhibits the reaction [L 690330 results in increased autophagy], in HeLa Cells (PMID 19325567)
- [Methotrexate affects inositol metabolic process] which results in decreased abundance of Inositol, in Lymphocytes, Cell Line, Tumor (PMID 36531023)
- [[Polystyrenes results in increased abundance of Microplastics] which affects metabolic process] which results in increased abundance of Inositol, in Liver, Epithelial Cells, Cell Line, Transformed (PMID 38065500)
- Inositol inhibits the reaction [Cisplatin results in increased positive regulation of apoptotic process], in Kidney Tubules, Proximal, Cell Line (PMID 37863467)
- [Inositol co-treated with Folic Acid co-treated with Glutathione co-treated with Selenium co-treated with Ascorbic Acid co-treated with Vitamin E co-treated with Zinc co-treated with Lutein] results in increased positive regulation of glutathione peroxidase activity, in Follicular Fluid (PMID 26545973)
- [Inositol co-treated with Folic Acid co-treated with Glutathione co-treated with Selenium co-treated with Ascorbic Acid co-treated with Vitamin E co-treated with Zinc co-treated with Lutein] results in increased positive regulation of meiotic cell cycle process involved in oocyte maturation, in Ovary (PMID 26545973)
- Inositol results in decreased regulation of blood pressure, in Cardiovascular System (PMID 20811299)
